Pathway: glycerophospholipid metabolism
Organism: Burkholderia pseudomallei (strain 1106a)

Class: Membrane lipid metabolism

Member: Glycerol-3-phosphate dehydrogenase [NAD(P)+], gene gpsA (BURPS1106A_0501), UniProt A3NR13, EC 1.1.1.94
  dihydroxyacetone phosphate + NADH + H(+) => sn-glycerol 3-phosphate + NAD(+) [RHEA:11092]
  dihydroxyacetone phosphate + NADPH + H(+) => sn-glycerol 3-phosphate + NADP(+) [RHEA:11096]
  Location: Cytoplasm
  Function: Catalyzes the reduction of the glycolytic intermediate dihydroxyacetone phosphate (DHAP) to sn-glycerol 3-phosphate (G3P), the key precursor for phospholipid synthesis.
  Evidence for the pathway: by sequence model
